# (Z)-phenylacetaldehyde-oxime,NADPH:oxygen oxidoreductase
KEGG reaction R10637

[Equation]
(Z)-Phenylacetaldehyde oxime + NADPH + Oxygen + H+ <=> Mandelonitrile + NADP+ + 2 H2O

[Compounds]
- H2O (C00001, H2O)
- NADPH (C00005, C21H30N7O17P3)
- NADP+ (C00006, C21H29N7O17P3)
- Oxygen (C00007, O2)
- H+ (C00080, H)
- Mandelonitrile (C00561, C8H7NO)
- (Z)-Phenylacetaldehyde oxime (C16075, C8H9NO)

[Substrate-product pairs]
- NADPH / NADP+ (RC00001)
- Mandelonitrile / (Z)-Phenylacetaldehyde oxime (RC01713)
